preprotein translocase subunit SecA
KEGG ortholog K03070
Symbol: secA
EC: 7.4.2.8

Pathways:
* Quorum sensing (map02024)
* Protein export (map03060)
* Bacterial secretion system (map03070)

Functional classification:
* KEGG Orthology (KO) > Brite Hierarchies > Protein families: signaling and cellular processes > Secretion system
* Enzymes > 7. Translocases > 7.4  Catalysing the translocation of amino acids and peptides > 7.4.2  Linked to the hydrolysis of a nucleoside triphosphate > 7.4.2.8  protein-secreting ATPase
* Secretion system > Sec (secretion) system > Prokaryotic Sec-SRP core components

Genes in model organisms:
* Arabidopsis thaliana (thale cress): SECA2, AGY1
* Escherichia coli K-12 MG1655: secA
* Bacillus subtilis subsp. subtilis 168: secA
* Oryza sativa japonica (Japanese rice): 4327279, 4349987
* Mycobacterium tuberculosis H37Rv: secA2, secA1
* Pseudomonas aeruginosa PAO1: secA
* Synechocystis sp. PCC 6803: secA

Cross-references:
* COG: COG0653
* GO: 0008564
* TC: 3.A.5.1 3.A.5.2 3.A.5.4 3.A.5.10

References:
* Froderberg L et al. Targeting and translocation of two lipoproteins in Escherichia coli via the SRP/Sec/YidC pathway. J Biol Chem 279:31026-32 (2004) doi:10.1074/jbc.M403229200
* Skalitzky CA et al. Plastids contain a second sec translocase system with essential functions. Plant Physiol 155:354-69 (2011) doi:10.1104/pp.110.166546
* Flower AM. The SecY translocation complex: convergence of genetics and structure. Trends Microbiol 15:203-10 (2007) doi:10.1016/j.tim.2007.03.001
